NifA-1 regulon
Desulfovibrio desulfuricans G20, RegPrecise 3

Biological process: Nitrogen assimilation
Regulator family: Fis
Regulator locus tag: Dde_1635
Regulog: NifA-1 - Desulfovibrionales
Regulator type: Transcription factor
Size: 20 genes in 9 operons
Method: comparative genomics reconstruction; positions are relative to the first gene's start codon

Regulated operons:
- amtB2-glnB2. Sites: TTTACTTTTTTGTAAA at -192 (score 4.9); TTGACATATATGTCAA at -160 (score 5.2). Genes: amtB2 (Dde_3492): Ammonium transporter; glnB2 (Dde_3493): Nitrogen regulatory protein P-II.
- glnA. Site: TTTGCAAAAATGTGAT at -140 (score 4). Genes: glnA (Dde_0104): Glutamine synthetase type I (EC 6.3.1.2).
- DVU0671. Sites: TTGACGTTTATGTCAA at -353 (score 4.7); ATTGCATTTTTCTCAA at -198 (score 3.7). Genes: DVU0671 (Dde_1218): Ferredoxin-dependent glutamate synthase.
- amtB-glnB-glnD. Sites: TTAACAAAATTGTGTT at -207 (score 3.7); ATAACAAATATGTATA at -175 (score 4.3). Genes: amtB (Dde_2311): Ammonium transporter; glnB (Dde_2310): Nitrogen regulatory protein P-II; glnD (Dde_2309): UTP-GlnB uridylyltransferase, GlnD.
- glnN. Sites: TTAACAAAAAAGTTAA at -216 (score 4.1); TAAACATTTATGTAAA at -174 (score 4.7). Genes: glnN (Dde_0102): Glutamine synthetase type III, GlnN (EC 6.3.1.2).
- glnQ-Dde_1429-gltJ-Dde_1431. Sites: TTTACAATTATGTAAC at -253 (score 5.1); TTGACAATTTTGAGCA at -59 (score 3.7); TATTCATAAATGGTAC at 23 (score 3.5). Genes: glnQ (Dde_1428): ABC-type polar amino acid transport system, ATPase component; Dde_1429: amino acid ABC transporter, periplasmic amino acid-binding protein; gltJ (Dde_1430): amino acid ABC transproter, permease protein, His/Glu/Gln/Arg/opine family; Dde_1431: amino acid ABC transporter, permease protein, His/Glu/Gln/Arg/opine family.
- gltB-1-Dde_1815-gltB. Sites: ATTACAAAATTGTAAT at -254 (score 4.9); TTCTCAAAAATATAAA at -208 (score 3.7); TAAACATTTTTGTCAC at -46 (score 4.2). Genes: gltB-1 (Dde_1814): Glutamate synthase, large subunit (gltB-1); Dde_1815: glutamate synthase, amidotransferase subunit, putative; gltB (Dde_1816): Glutamate synthase, large subunit (gltB).
- Dde_2763-Dde_2764-Dde_2765. Site: ATAACAAATTTGTAAT at -139 (score 4.5). Genes: Dde_2763: amino acid ABC transporter, ATP-binding protein; Dde_2764: amino acid ABC transporter, amino acid-binding protein; Dde_2765: Glutamine-binding periplasmic protein/glutamine transport system permease protein.
- Dde_1634-nifA-1. Site: TTGACATTTCTGTAAG at -99 (score 4.9). Genes: Dde_1634: hypothetical protein; nifA-1 (Dde_1635): transcriptional regulator, NifA subfamily, Fis Family.
